MNXR178563: RXN4FS-17.c

Reaction: 2,4-dihydroxy-6-[(8Z)-pentadec-8-en-1-yl]benzoate (MNXM468710) = Ginkgoic acid (MNXM738065)
Not balanced or not checked.
Compounds:
- 2,4-dihydroxy-6-[(8Z)-pentadec-8-en-1-yl]benzoate (MNXM468710; seedM:cpd29075)
- Ginkgoic acid (MNXM738065; chebi:5354), C22H34O3, charge 0, SMILES CCCCCC/C=C\CCCCCCCC1=C(C(=O)O)C(O)=CC=C1

The same reaction in each source database:
- ModelSEED rxn28845 (RXN4FS-17.c): 2,4-dihydroxy-6-[(8Z)-pentadec-8-en-1-yl]benzoate = Ginkgoic acid
